MIR24-2 (Homo sapiens): relations recorded in Comparative Toxicogenomics Database

MIR24-2 is affected by benzo[a]pyrene [PMID 27901495]; dieldrin [PMID 31068361].